Organism: Homo sapiens
Source: ICELLNET v2

Ligand -> receptor pairs (+ joins subunits):
- EFNA1 -> EPHA1 (PMID 15114347, 24003208)
- EFNA2 -> EPHA1 (PMID 15114347, 24003208)
- EFNA3 -> EPHA1 (PMID 15114347, 24003208)
- EFNA4 -> EPHA1 (PMID 15114347, 24003208)
- EFNA5 -> EPHA1 (PMID 15114347, 24003208)
- EFNB1 -> EPHA2 (PMID 35922511)
- EFNA1 -> EPHA2 (PMID 15114347, 24003208)
- EFNA2 -> EPHA2 (PMID 15114347, 24003208)
- EFNA3 -> EPHA2 (PMID 15114347, 24003208)
- EFNA4 -> EPHA2 (PMID 15114347, 24003208)
- EFNA5 -> EPHA2 (PMID 15114347, 24003208)
- EFNA1 -> EPHA3 (PMID 15114347, 24003208)
- EFNA2 -> EPHA3 (PMID 15114347, 24003208)
- EFNA3 -> EPHA3 (PMID 15114347, 24003208)
- EFNA4 -> EPHA3 (PMID 15114347, 24003208)
- EFNA5 -> EPHA3 (PMID 15114347, 24003208)
- EFNA1 -> EPHA4 (PMID 15114347, 24003208)
- EFNA2 -> EPHA4 (PMID 15114347, 24003208)
- EFNA3 -> EPHA4 (PMID 15114347, 24003208)
- EFNA4 -> EPHA4 (PMID 15114347, 24003208)
- EFNA5 -> EPHA4 (PMID 15114347, 24003208)
- EFNB1 -> EPHA4 (PMID 15114347, 24003208)
- EFNB2 -> EPHA4 (PMID 15114347, 24003208)
- EFNB3 -> EPHA4 (PMID 15114347, 24003208)
- EFNA1 -> EPHA5 (PMID 15114347, 24003208)
- EFNA2 -> EPHA5 (PMID 15114347, 24003208)
- EFNA3 -> EPHA5 (PMID 15114347, 24003208)
- EFNA4 -> EPHA5 (PMID 15114347, 24003208)
- EFNA5 -> EPHA5 (PMID 15114347, 24003208)
- EFNA1 -> EPHA7 (PMID 15114347, 24003208)
- EFNA2 -> EPHA7 (PMID 15114347, 24003208)
- EFNA3 -> EPHA7 (PMID 15114347, 24003208)
- EFNA4 -> EPHA7 (PMID 15114347, 24003208)
- EFNA5 -> EPHA7 (PMID 15114347, 24003208)
- EFNA1 -> EPHA8 (PMID 15114347, 24003208)
- EFNA2 -> EPHA8 (PMID 15114347, 24003208)
- EFNA3 -> EPHA8 (PMID 15114347, 24003208)
- EFNA4 -> EPHA8 (PMID 15114347, 24003208)
- EFNA5 -> EPHA8 (PMID 15114347, 24003208)
- EFNB1 -> EPHB1 (PMID 15114347, 24003208)
- EFNB2 -> EPHB1 (PMID 15114347, 24003208)
- EFNB3 -> EPHB1 (PMID 15114347, 24003208)
- EFNA5 -> EPHB2 (PMID 15114347, 24003208)
- EFNB1 -> EPHB2 (PMID 15114347, 24003208)
- EFNB2 -> EPHB2 (PMID 15114347, 24003208)
- EFNB3 -> EPHB2 (PMID 15114347, 24003208)
- EFNB1 -> EPHB3 (PMID 15114347, 24003208)
- EFNB2 -> EPHB3 (PMID 15114347, 24003208)
- EFNB3 -> EPHB3 (PMID 15114347, 24003208)
- EPO -> EPHB4 (PMID 26481148)
- EFNB1 -> EPHB4 (PMID 15114347, 24003208)
- EFNB2 -> EPHB4 (PMID 15114347, 24003208)
- EFNB3 -> EPHB4 (PMID 15114347, 24003208)
- EFNB1 -> EPHB6 (PMID 15114347, 24003208)
- EFNB2 -> EPHB6 (PMID 15114347, 24003208)
- EFNB3 -> EPHB6 (PMID 15114347, 24003208)

Ligand-side genes: EFNA1 (Ephrin-A1); EFNA2 (Ephrin-A2); EFNA3 (Ephrin-A3); EFNA4 (Ephrin-A4); EFNA5 (Ephrin-A5); EFNB1 (Ephrin-B1); EFNB2 (Ephrin-B2); EFNB3 (Ephrin-B3); EPO (Erythropoietin)
Receptor genes: EPHA1 (Ephrin type-A receptor 1); EPHA2 (Ephrin type-A receptor 2); EPHA3 (Ephrin type-A receptor 3); EPHA4 (Ephrin type-A receptor 4); EPHA5 (Ephrin type-A receptor 5); EPHA7 (Ephrin type-A receptor 7); EPHA8 (Ephrin type-A receptor 8); EPHB1 (Ephrin type-B receptor 1); EPHB2 (Ephrin type-B receptor 2); EPHB3 (Ephrin type-B receptor 3); EPHB4 (Ephrin type-B receptor 4); EPHB6 (Ephrin type-B receptor 6)

Signalling family: Growth factor: Ephrins